Emphysema
Key event 2011, AOP-Wiki

Level of organisation: Organ
Upstream events: Apoptosis; Dysfunctional Autophagy
Downstream events: Chronic obstructive pulmonary disease

Part of:
- Adverse outcome pathway of PM-induced respiratory toxicity (AOP 452, as key event)